Chemotaxis protein methyltransferase (cheR, b1884, UniProt P07364)

Organism: Escherichia coli K-12 MG1655
EC: 2.1.1.80
General function: Involved in S-adenosylmethionine-dependent methyltransferase activity
Specific function: Methylation of the membrane-bound methyl-accepting chemotaxis proteins (MCP) to form gamma-glutamyl methyl ester residues in MCP

Reactions
S-Adenosylmethionine + Protein glutamate <=> S-Adenosylhomocysteine + Protein glutamate methyl ester

Metabolites
S-Adenosylhomocysteine

Gene Ontology
Function: catalytic activity; methyltransferase activity; S-adenosylmethionine-dependent methyltransferase activity; transferase activity; transferase activity, transferring one-carbon groups

References
PMID 9278503, PMID 16738553, PMID 9097040, PMID 3510184